Organism: Yersinia enterocolitica

Member: Glucose-1-phosphate thymidylyltransferase, gene rmlA, UniProt P55257, EC 2.7.7.24
  dTTP + alpha-D-glucose 1-phosphate + H(+) = dTDP-alpha-D-glucose + diphosphate [RHEA:15225]
  Cofactors: Mg(2+)
  Function: Catalyzes the formation of dTDP-glucose, from dTTP and glucose 1-phosphate, as well as its pyrophosphorolysis.

Pathway: LPS O-antigen biosynthesis (bacterial outer membrane biogenesis) in Yersinia enterocolitica.
